Koduru2022 - Lactobacillus casei BL23 (BioModels MODEL2210190002): genome-scale metabolic model of Lacticaseibacillus casei BL23
Publication: PMID 36476869, PMID 36476869
GEM reconstruction for Lactobacillus casei BL23

The model has 1115 reactions, 917 metabolites and 694 genes. Metabolites by compartment: cytoplasm 759, extracellular 158.

Subsystems (reactions, genes):
- Transport reactions: 170, 131
- Exchange: 149, 0
- Purine and pyrimidine metabolism: 138, 68
- Vitamin compounds metabolism: 90, 59
- Fatty acid biosynthesis: 85, 17
- Alternate carbon metabolism: 67, 82
- Not in pathways: 53, 59
- Glycolysis / Gluconeogenesis: 26, 26
- Glycerophospholipid metabolism: 25, 26
- Aminoacyl-tRNA biosynthesis: 24, 25
- Terpenoid compounds metabolism: 23, 23
- Phenylalanine, tyrosine and tryptophan biosynthesis: 23, 19
- Pyruvate metabolism: 22, 31
- Cysteine and methionine metabolism: 20, 13
- Starch and sucrose metabolism: 20, 21
- Lysine biosynthesis: 18, 14
- Alanine, aspartate and glutamate metabolism: 18, 21
- Peptidoglycan biosynthesis: 16, 13
- Glycine, serine and threonine metabolism: 13, 12
- Heterolactic fermentation: 12, 14
- Butanoate metabolism: 11, 11
- Pentose phosphate pathway: 11, 14
- Arginine and proline metabolism: 10, 9
- Histidine metabolism: 9, 14
- Valine, leucine and isoleucine degradation: 8, 8
- Propanoate metabolism: 8, 5
- Other amino acid metabolism: 7, 6
- Oxidative phosphorylation: 6, 20
- Glutathione metabolism: 6, 6
- Citrate cycle: 5, 9
- Polyketide sugar unit biosynthesis: 5, 8
- Lipoteichoic acid biosynthesis: 4, 11
- Valine, leucine and isoleucine biosynthesis: 4, 2
- Biomass synthesis: 3, 0
- Benzoate degradation: 3, 2
- Wall teichoic acid biosynthesis: 3, 6

Biomass reaction biomass equation: 2.57384 CRB_LCA + 0.03247 DNA_LCA + 0.000288 LTA_LCA + 2.6911 PROT_LCA + 0.14757 RNA_LCA + 27.2 ATP + 1e-05 Biotin + 1.8e-05 clpn_LCA + 0.0002 Coenzyme A + 27.2 H2O + 0.000164 lyspg_LCA + 0.0002 Nicotinamide adenine dinucleotide + 0.02383 peptido_LCA + 0.000625 pg_LCA + 1e-05 5,6,7,8-Tetrahydrofolate + 1e-05 Thiamine diphosphate + 0.0002 Undecaprenyl diphosphate => 27.2 ADP + 27.2 H+ + 27.2 Phosphate

Biomass reaction protein synthesis_LCA belonging to biomass version 6.0: 0.08302 L-Alanyl-tRNA(Ala) + 0.04492 L-Arginyl-tRNA(Arg) + 0.03743 L-Asparaginyl-tRNA(Asn) + 0.07767 L-Aspartyl-tRNA(Asp) + 0.306 ATP + 0.00177 L-Cysteinyl-tRNA(Cys) + 0.03544 L-Glutaminyl-tRNA(Gln) + 0.07248 L-Glutamyl-tRNA(Glu) + 0.08391 Glycyl-tRNA(Gly) + 2 GTP + 2.306 H2O + 0.02262 L-Histidyl-tRNA(His) + 0.06767 L-Isoleucyl-tRNA(Ile) + 0.08005 L-Leucyl-tRNA(Leu) + 0.06348 L-Lysine-tRNA (Lys) + 0.02793 L-Methionyl-tRNA (Met) + 0.03372 L-Phenylalanyl-tRNA(Phe) + 0.04396 L-Prolyl-tRNA(Pro) + 0.04097 L-Seryl-tRNA(Ser) + 0.06247 L-Threonyl-tRNA(Thr) + 0.00462 L-Tryptophanyl-tRNA(Trp) + 0.03209 L-Tyrosyl-tRNA(Tyr) + 0.08378 L-Valyl-tRNA(Val) => PROT_LCA + 0.306 ADP + 2 GDP + 2.306 H+ + 2.306 Phosphate + 0.08302 tRNA(Ala) + 0.04492 tRNA(Arg) + 0.03743 tRNA(Asn) + 0.07767 tRNA(Asp) + 0.00177 tRNA(Cys) + 0.10792 tRNA (Glu) + 0.08391 tRNA(Gly) + 0.02262 tRNA(His) + 0.06767 tRNA(Ile) + 0.08005 tRNA(Leu) + 0.06348 tRNA(Lys) + 0.02793 tRNA(Met) + 0.03372 tRNA(Phe) + 0.04396 tRNA(Pro) + 0.04097 tRNA(Ser) + 0.06247 tRNA(Thr) + 0.00462 tRNA(Trp) + 0.03209 tRNA(Tyr) + 0.08378 tRNA(Val)